eicosanoyl-CoA + sphinganine = N-eicosanoylsphinganine + CoA + H(+)
Rhea reaction RHEA:36555

Left side:
- eicosanoyl-CoA [icosanoyl-CoA(4−)]: CHEBI:57380; formula C41H70N7O17P3S, charge -4; SMILES CCCCCCCCCCCCCCCCCCCC(=O)SCCNC(=O)CCNC(=O)[C@H](O)C(C)(C)COP(=O)([O-])OP(=O)([O-])OC[C@H]1O[C@@H](n2cnc3c(N)ncnc32)[C@H](O)[C@@H]1OP(=O)([O-])[O-]
- sphinganine [sphinganine(1+)]: CHEBI:57817; formula C18H40NO2, charge 1; SMILES CCCCCCCCCCCCCCC[C@@H](O)[C@@H]([NH3+])CO
Right side:
- N-eicosanoylsphinganine: CHEBI:67027; formula C38H77NO3, charge 0; SMILES CCCCCCCCCCCCCCCCCCCC(=O)N[C@@H](CO)[C@H](O)CCCCCCCCCCCCCCC
- CoA [coenzyme A(4−)]: CHEBI:57287; formula C21H32N7O16P3S, charge -4; SMILES CC(C)(COP(=O)([O-])OP(=O)([O-])OC[C@H]1O[C@@H](n2cnc3c(N)ncnc32)[C@H](O)[C@@H]1OP(=O)([O-])[O-])[C@@H](O)C(=O)NCCC(=O)NCCS
- H(+) [hydron]: CHEBI:15378; formula H, charge 1; SMILES [H+]
Reaction SMILES (left to right): CCCCCCCCCCCCCCCCCCCC(=O)SCCNC(=O)CCNC(=O)[C@H](O)C(C)(C)COP(=O)([O-])OP(=O)([O-])OC[C@H]1O[C@@H](N2C=NC3=C2N=CN=C3N)[C@H](O)[C@@H]1OP(=O)([O-])[O-].CCCCCCCCCCCCCCC[C@@H](O)[C@@H]([NH3+])CO>>CCCCCCCCCCCCCCCCCCCC(=O)N[C@@H](CO)[C@H](O)CCCCCCCCCCCCCCC.CC(C)(COP(=O)([O-])OP(=O)([O-])OC[C@H]1O[C@@H](N2C=NC3=C2N=CN=C3N)[C@H](O)[C@@H]1OP(=O)([O-])[O-])[C@@H](O)C(=O)NCCC(=O)NCCS.[H+]
Status: approved, chemically balanced.
Specific form of: sphinganine + a fatty acyl-CoA = an N-acylsphinganine + CoA + H(+) (RHEA:34735)

Enzymes curated in Swiss-Prot (11 proteins, 5 organisms):
- Homo sapiens (Human): CERS1, Ceramide synthase 1 (P27544; physiological direction left-to-right; by similarity); CERS2, Ceramide synthase 2 (Q96G23; physiological direction left-to-right; experimental; PMID:12869556, PMID:18165233); CERS4, Ceramide synthase 4 (Q9HA82; physiological direction left-to-right; experimental; PMID:17977534, PMID:26887952)
- Mus musculus (Mouse): Cers1, Ceramide synthase 1 (P27545; physiological direction left-to-right; experimental; PMID:15823095); Cers2, Ceramide synthase 2 (Q924Z4; physiological direction left-to-right; experimental; PMID:18165233, PMID:19801672); Cers4, Ceramide synthase 4 (Q9D6J1; physiological direction left-to-right; experimental; PMID:12912983)
- Saccharomyces cerevisiae (strain ATCC 204508 / S288c) (Baker's yeast): LAC1, Ceramide synthase LAC1 (P28496; physiological direction left-to-right; experimental; PMID:15692566); LAG1, Ceramide synthase LAG1 (P38703; physiological direction left-to-right; experimental; PMID:12869556)
- Bos taurus (Bovine): CERS2, Ceramide synthase 2 (Q3ZBF8; physiological direction left-to-right; by similarity); CERS4, Ceramide synthase 4 (Q5E9R6; physiological direction left-to-right; by similarity)
- Caenorhabditis elegans: hyl-2, Ceramide synthase hyl-2 (Q7Z139; physiological direction left-to-right; curator inference; PMID:19372430)

Literature: PMID:12912983, PMID:17977534, PMID:12869556, PMID:19372430, PMID:15823095, PMID:18165233, PMID:15692566
